MIR3928 (Homo sapiens): relations recorded in Comparative Toxicogenomics Database

MIR3928 is affected by sodium arsenite [PMID 34032870].